# MCU_MICU1_variant
Type: complex
Organism: Homo sapiens
Identifier: SIGNOR-C500
Members: MCU, MICU1, SMDT1

Curated causal relations that act on it:
MCU (Calcium uniporter protein, mitochondrial) is a component of MCU_MICU1_variant (complex).
  Evidence (PMID 32315830; Homo sapiens): MCU is a Ca2+-selective channel that mediates mitochondrial Ca2+ influx. The human channel contains tetrameric pore-forming MCU, regulatory subunits MICU1/2, and EMRE that is required both for channel function and MICU1/2-mediated Ca2+ regulation.

MICU1 (Calcium uptake protein 1, mitochondrial) is a component of MCU_MICU1_variant (complex).
  Evidence (PMID 32315830; Homo sapiens): MCU is a Ca2+-selective channel that mediates mitochondrial Ca2+ influx. The human channel contains tetrameric pore-forming MCU, regulatory subunits MICU1/2, and EMRE that is required both for channel function and MICU1/2-mediated Ca2+ regulation.

SMDT1 (Essential MCU regulator, mitochondrial) is a component of MCU_MICU1_variant (complex).
  Evidence (PMID 32315830; Homo sapiens): MCU is a Ca2+-selective channel that mediates mitochondrial Ca2+ influx. The human channel contains tetrameric pore-forming MCU, regulatory subunits MICU1/2, and EMRE that is required both for channel function and MICU1/2-mediated Ca2+ regulation.